Vasopressin V2 receptor (AVPR2, UniProt P30518)

Organism: Homo sapiens

Function:
Receptor for arginine vasopressin. The activity of this receptor is mediated by G proteins which activate adenylate cyclase

Reactions it takes part in:
Vasopressin V2 receptor bound to G protein complex + Guanosine triphosphate => Vasopressin V2 receptor + Guanine nucleotide-binding protein alpha + Guanine nucleotide-binding protein gamma-beta + Guanosine diphosphate